LPCAT2
Type: protein
Organism: Homo sapiens
Identifier: Q7L5N7
Protein name: Lysophosphatidylcholine acyltransferase 2

Curated causal relations that act on it:
- MAPKAPK2 (MAP kinase-activated protein kinase 2) up-regulates the activity of LPCAT2 by phosphorylation at Ser34 (PMVPRQAsFFPPPVP).
  Evidence (PMID 20663880; Mus musculus, RAW/LR5 cell): Mass spectrometry and mutagenesis analyses identified Ser34 of LPCAT2 as the phosphorylation site to enhance the catalytic activities. The experiments using inhibitors and siRNA against MAPK cascades demonstrated that LPCAT2 phosphorylation through LPS-TLR4 signaling may directly depend on MAPK-activated protein kinase 2 (MAPKAP kinase 2 or MK2).